Organism: Homo sapiens
Type: enzyme
Location: Mitochondrion inner membrane
General function: Involved in cytochrome-c oxidase activity
Specific function: May be a regulatory subunit of cytochrome c oxidase that mediates the higher level of energy production in target cells by estrogen
Domains: COX7a (PF02238)

## Associated metabolites
Oxygen; Water

## Gene Ontology
Component: mitochondrial respiratory chain; mitochondrial membrane part; cell part; membrane part
Function: heme-copper terminal oxidase activity; cytochrome-c oxidase activity; oxidoreductase activity; catalytic activity; electron carrier activity

## References
PMID 15489334, PMID 19608861, PMID 10335655, PMID 9418891, PMID 11156535

Protein: Cytochrome c oxidase subunit 7A-related protein, mitochondrial (gene COX7A2L, UniProt O14548, HMDBP03296, locus 2p21); also called COX7a-related protein, Cytochrome c oxidase subunit VIIa-related protein, EB1